EMC4 (Homo sapiens): relations recorded in Comparative Toxicogenomics Database

EMC4 is affected by 4,4'-sulfonyldiphenol [PMID 34186270]; FR900359 [PMID 37730182]; Lactic Acid [PMID 30851411]; Resveratrol [PMID 23557933]; aflatoxin B1 [PMID 19770486, 27153756]; benzo[a]pyrene [PMID 27901495]; bisphenol A [PMID 34186270]; bleomycin A5 [PMID 21040473]; caffeine [PMID 35688186]; doxorubicin [PMID 29803840]; ivermectin [PMID 32959892]; valproic acid [PMID 29154799].